selinene biosynthesis

Organisms with evidence: Abies grandis, Ocimum basilicum, Citrus x microcarpa
Source: MetaCyc

Identifier: PWY-6294
Pathway class: Sesquiterpenoid Biosynthesis
Linked pathways: (2E,6E)-farnesyl diphosphate -> trans, trans-farnesyl diphosphate biosynthesis
Expected taxonomic range: cellular organisms
Expected taxonomic range: cellular organisms

Reactions in order:
1. (2E,6E)-farnesyl diphosphate => α-selinene + diphosphate (EC 4.2.3.198; RXN-8587)
   enzyme: α-selinene synthase [Abies grandis], encoded by f-δsel1 (O64404)
   enzyme: α-selinene synthase [Ocimum basilicum], encoded by SES (Q5SBP7)
2. (2E,6E)-farnesyl diphosphate => β-selinene + diphosphate (EC 4.2.3.66; RXN-10685)
   enzyme: β-selinene cyclase, gene not recorded
   enzyme: β-selinene synthase [Ocimum basilicum], encoded by SES (Q5SBP7)
   enzyme: beta-selinene cyclase [x Citrofortunella microcarpa], encoded by BSC

Genes (3): f-δsel1, SES, BSC
